Reaction: beta-amyrin (MNXM1077) + [Reduced NADPH---hemoprotein reductase] (MNXM728239) + O2 (MNXM735438) = maniladiol (MNXM127685) + [Oxidized NADPH---hemoprotein reductase] (MNXM729103) + H2O (WATER)
Not balanced or not checked.
Compounds:
- beta-amyrin (MNXM1077; chebi:10352), C30H50O, charge 0, SMILES CC1(C)CC[C@]2(C)CC[C@]3(C)C(=CC[C@@H]4[C@@]5(C)CC[C@H](O)C(C)(C)[C@@H]5CC[C@]43C)[C@@H]2C1
- [Reduced NADPH---hemoprotein reductase] (MNXM728239; keggC:C03024)
- O2 (MNXM735438; chebi:15379), O2, charge 0, SMILES O=O
- maniladiol (MNXM127685; chebi:138945), C30H50O2, charge 0, SMILES CC1(C)CC[C@]2(C)[C@@H](O)C[C@]3(C)C(=CC[C@@H]4[C@@]5(C)CC[C@H](O)C(C)(C)[C@@H]5CC[C@]43C)[C@@H]2C1
- [Oxidized NADPH---hemoprotein reductase] (MNXM729103; keggC:C03161)
- H2O (WATER; mnx:WATER), H2O, charge 0, SMILES [H]O[H]

The same reaction in each source database:
- KEGG: beta-Amyrin + [Reduced NADPH---hemoprotein reductase] + Oxygen <=> Maniladiol + [Oxidized NADPH---hemoprotein reductase] + H2O

Names: beta-amyrin,[reduced NADPH---hemoprotein reductase]:oxygen oxidoreductase (maniladiol forming); beta-amyrin 16beta-monooxygenase
EC numbers: 1.14.14.63 (beta-amyrin 16beta-monooxygenase)
Source identifiers: KEGG R11975
MetaNetX MNXR163571
